Natamycin
Rattus norvegicus, Comparative Toxicogenomics Database, MeSH D010866

Effects on cell and tissue processes:
- Natamycin results in increased lipid biosynthetic process, in Adipocytes, Cells, Cultured (PMID 4306506)
